SRSF6: pathway-derived functional interactions
Reactome functional interaction network. Organism: Homo sapiens.

- SRSF6 acts on [catalysis, same complex, shared input] ACIN1, AQR, BCAS2, BUD13, BUD31, C9ORF78, CACTIN, CASC3, CCAR1, CCDC12, CDC40, CDC5L, CHERP, CRNKL1, CTNNBL1, CWC15, CWC22, CWC25, CWC27, DDX41, DDX42, DDX46, DHX16, DHX35, DHX38, DHX8, DNAJC8, EIF4A3, FAM32A, FAM50A, GPATCH1, GPKOW, HSPA8, ISY1, LENG1, MAGOH, MAGOHB, MFAP1, NKAP, NSRP1, NXF1, NXF2, NXT1, PHF5A, PLRG1, PNN, PPIE, PPIG, PPIL1, PPIL2, PPIL3, PPIL4, PPP1R8, PPWD1, PRCC, PRKRIP1, PRPF18, PRPF19, PRPF38A, PUF60, RBM17, RBM22, RBM5, RBM8A, RBMX2, RNF113A, RNPS1, SAP18, SDE2, SF3A1, SF3A2, SF3A3, SF3B1, SF3B2, SF3B3, SF3B4, SF3B5, SF3B6, SLU7, SMNDC1, SNIP1, SNRPA1, SNRPB2, SNRPN, SNW1, STEEP1, SYF2, TCERG1, U2SURP, UBL5, UPF3B, WBP4, WDR70, XAB2, YJU2, ZMAT2, ZNF830.
- SRSF6 acts on [catalysis, shared input] CWF19L2, GCFC2, TFIP11.
- SRSF6 acts on and is acted on by [catalysis, same complex, shared input] DHX15, PQBP1, SNRPB, SNRPD1, SNRPD2, SNRPD3, SNRPE, SNRPF, SNRPG, WBP11.
- SRSF6 is acted on by [activation, shared input] AAAS, NDC1, NUP107, NUP133, NUP153, NUP155, NUP160, NUP188, NUP205, NUP210, NUP214, NUP35, NUP37, NUP42, NUP43, NUP50, NUP54, NUP58, NUP62, NUP85, NUP88, NUP93, NUP98, POM121, POM121C, RAE1, RANBP2, SEC13, SEH1L, TPR.
- SRSF6 is acted on by [catalysis, same complex, shared input] CLP1, CPSF6, CPSF7, NUDT21, PCF11.
- SRSF6 is acted on by [expression control] RAD21, TAF1.
- SRSF6 is functionally linked, without direction, to [same complex, shared input] ALYREF, CHTOP, DDX23, DDX39A, DDX39B, DDX5, DHX9, EFTUD2, GTF2F1, GTF2F2, HTATSF1, IK, LSM2, LSM3, LSM4, LSM5, LSM6, LSM7, LSM8, LUC7L3, MTREX, NCBP1, NCBP2, PDCD7, POLDIP3, POLR2A, POLR2B, POLR2C, POLR2D, POLR2E, POLR2F, POLR2G, POLR2H, POLR2I, POLR2J, POLR2K, POLR2L, PPIH, PRP4K, PRPF3, PRPF31, PRPF4, PRPF40A, PRPF6, PRPF8, RBM25, RBM39, RBM42, RBM7, RNPC3, SARNP, SART1, SF1, SMU1, SNRNP200, SNRNP25, SNRNP27, SNRNP35, SNRNP40, SNRNP48, SNRNP70, SNRPA, SNRPC, SNU13, SRRM1, SRRM2, SRRT, SRSF1, SRSF2, SRSF7, SUGP1, THOC1, THOC2, THOC3, THOC5, THOC6, THOC7, TXNL4A, U2AF1, U2AF1L4, U2AF2, USP39, YBX1, ZC3H11A, ZCRB1, ZMAT5, ZRSR2.
- SRSF6 is functionally linked, without direction, to [same complex] CD2BP2, CPSF1, CPSF2, CPSF3, CPSF4, CSTF1, CSTF2, CSTF2T, CSTF3, ELAVL1, ELAVL2, FIP1L1, FUS, HNRNPA0, HNRNPA1, HNRNPA2B1, HNRNPA3, HNRNPC, HNRNPD, HNRNPF, HNRNPH1, HNRNPH2, HNRNPK, HNRNPL, HNRNPM, HNRNPR, HNRNPU, HNRNPUL1, PABPN1, PAPOLA, PCBP1, PCBP2, PTBP1, RBMX, SRSF11, SRSF3, SRSF4, SRSF5, SRSF9, SYMPK, WDR33.